# Finasteride
Organism: Homo sapiens

Receptors in cell-cell communication lists:
NR1I2 (Nuclear receptor subfamily 1 group I member 2): listed by MetaLinksDB; metabolite activation; score 700